Reaction: 8-Trifluoromethyladenine + Papain-like protease <-> Enzyme-inhibitor complex (SABIO-RK)

Middle East respiratory syndrome-related coronavirus: enzyme, orf1ab (K4LC41), rep (K9N7C7), 1a (K9N638). Source: Inhibitor recognition specificity of MERS-CoV papain-like protease may differ from that of SARS-CoV. Version 3 (PMID 25746232).
  - Papain-like protease + 8-Trifluoromethyladenine => Enzyme-inhibitor complex
SARS coronavirus: enzyme, rep (P0C6X7), 1a (P0C6U8). Source: Inhibitor recognition specificity of MERS-CoV papain-like protease may differ from that of SARS-CoV. Version 3 (PMID 25746232).
  - 8-Trifluoromethyladenine + Papain-like protease => Enzyme-inhibitor complex
Also curated for: Middle East respiratory syndrome-related coronavirus EC 3.4.22.n14 (PMID 25746232); SARS coronavirus EC 3.4.22.n14 (PMID 25746232).